TRIM29 (tripartite motif containing 29)
Homo sapiens, CollecTRI2

Regulator class: candidate transcription cofactor
Content: signed links from curated resources and from text mining of abstracts (ExTRI2); counts in brackets are statements of an increase or a decrease

Activated targets (19):
- AK4 (adenylate kinase 4): ExTRI2 (3 up, 0 down); PMID 33898107
- CCNB1 (cyclin B1): ExTRI2; PMID 28098872
- CCND1 (cyclin D1): ExTRI2 (2 up, 1 down); PMID 26987391, 26191199, 28098872
- CD33 (CD33 molecule): ExTRI2; PMID 37219039
- CD44 (CD44 molecule (IN blood group)): ExTRI2 (2 up, 0 down); PMID 30813948
- CDH2 (cadherin 2): ExTRI2 (2 up, 1 down); PMID 27081037, 37219039, 24950909
- CDK2 (cyclin dependent kinase 2): ExTRI2; PMID 28098872
- CTNNB1 (catenin beta 1): ExTRI2 (3 up, 0 down); PMID 26191199, 27081037
- DES (desmin): ExTRI2; PMID 36841942
- DNMT3A (DNA methyltransferase 3 alpha): ExTRI2; PMID 26471361
- FN1 (fibronectin 1): ExTRI2 (2 up, 0 down); PMID 32994394
- GREB1 (growth regulating estrogen receptor binding 1): ExTRI2; PMID 22138580
- ISG15 (ISG15 ubiquitin like modifier): ExTRI2; PMID 31501523
- MYC (MYC proto-oncogene, bHLH transcription factor): ExTRI2 (2 up, 0 down); PMID 26191199, 27081037
- NANOG (Nanog homeobox): ExTRI2; PMID 37219039
- PCNA (proliferating cell nuclear antigen): ExTRI2; PMID 26987391
- SLC7A5 (solute carrier family 7 member 5): ExTRI2; PMID 37692503
- SOX2 (SRY-box transcription factor 2): ExTRI2; PMID 37219039
- SOX9 (SRY-box transcription factor 9): ExTRI2; PMID 31048544

Repressed targets (21):
- DCTN6 (dynactin subunit 6): ExTRI2; PMID 28098872
- NPHS1 (NPHS1 adhesion molecule, nephrin): ExTRI2; PMID 36841942
- VIM (vimentin): ExTRI2 (1 up, 1 down); PMID 37219039, 24950909
- TWIST1 (twist family bHLH transcription factor 1): ExTRI2 (0 up, 3 down); PMID 27535224, 24950909
- KAT5 (lysine acetyltransferase 5): ExTRI2; PMID 21463657
- ABCB1 (ATP binding cassette subfamily B member 1): ExTRI2 (0 up, 2 down); PMID 33824865
- IFNG (interferon gamma): ExTRI2; PMID 31270148
- PKM (pyruvate kinase M1/2): ExTRI2; PMID 33495406
- CDKN1A (cyclin dependent kinase inhibitor 1A): ExTRI2 (0 up, 2 down); PMID 20368352, 28098872
- GSK3B (glycogen synthase kinase 3 beta): ExTRI2; PMID 27081037, 19249679
- TP53 (tumor protein p53): ExTRI2 (0 up, 3 down); PMID 21463657, 34910915, 33824865
- KRT5 (keratin 5): ExTRI2 (0 up, 2 down); PMID 37671092
- YAP1 (Yes1 associated transcriptional regulator): ExTRI2; PMID 34353343
- ZNF750 (zinc finger protein 750): ExTRI2 (1 up, 1 down); PMID 37365152
- PTEN (phosphatase and tensin homolog): ExTRI2; PMID 26872369
- BCL2 (BCL2 apoptosis regulator): ExTRI2; PMID 26987391
- CD274 (CD274 molecule): ExTRI2; PMID 38029830
- ZEB1 (zinc finger E-box binding homeobox 1): ExTRI2; PMID 26071105
- PMAIP1 (phorbol-12-myristate-13-acetate-induced protein 1): ExTRI2; PMID 20368352
- CDH1 (cadherin 1): ExTRI2 (0 up, 3 down); PMID 27081037, 37219039, 32640423
- EZH2 (enhancer of zeste 2 polycomb repressive complex 2 subunit): ExTRI2; PMID 37837384

Targets with no sign in the literature, given a positive sign by the database's default rules (3):
- BECN1 (beclin 1): ExTRI2; PMID 32640423
- HMMR (hyaluronan mediated motility receptor): ExTRI2; PMID 37405956
- NFE2L2 (NFE2 like bZIP transcription factor 2): ExTRI2; PMID 33446568
